One subsystem of Recon3D flux-consistent model, a genome-scale metabolic model of Homo sapiens, version 3.01: 42 reactions and 79 genes.

1. Alcohol Dehydrogenase, Forward Rxn (Ethanol -> Acetaldehyde), EC 1.1.1.1
   Nicotinamide Adenine Dinucleotide + Ethanol → Proton + Nicotinamide Adenine Dinucleotide - Reduced + Acetaldehyde  (cytosol)
   Genes: (ADH1B and ADH1C) or ADHFE1 or (ADH1B and ADH1A) or ADH4 or ADH6 or PTGR3 or ADH1C or ADH1A or ADH5 or ADH1B or ADH1C or PTGR3 or ADH7 or (ADH1C and ADH1A)
   Evidence: PMID 11762128, 12592711

2. Aldehyde Dehydrogenase (Acetaldehyde, NADP), EC 1.2.1.4
   Water + Nicotinamide Adenine Dinucleotide Phosphate + Acetaldehyde → 2 Proton + Nicotinamide Adenine Dinucleotide Phosphate - Reduced + Acetate  (cytosol)
   Genes: ALDH9A1 or ALDH3B1 or ALDH3A1 or ALDH1A2 or ALDH1A2 or ALDH3B2 or ALDH1A2 or ALDH3A2 or ALDH1B1
   Evidence: PMID 12616643
   Note: See also ALDH1 (1.2.1.3); r0177

3. Acetyl Coenzyme A Synthetase, EC 6.2.1.1
   Adenosine Triphosphate + Coenzyme A + Acetate → Acetyl Coenzyme A + Adenosine Monophosphate + Diphosphate  (cytosol)
   Genes: AACS or ACSS2 or ACSS2
   Evidence: PMID 10843999, 12623130

4. Aldehyde Dehydrogenase (Acetaldehyde, NAD), EC 1.2.1.3
   Water + Nicotinamide Adenine Dinucleotide + Acetaldehyde → 2 Proton + Nicotinamide Adenine Dinucleotide - Reduced + Acetate  (cytosol)
   Genes: ALDH3A1 or ALDH7A1 or ALDH1A2 or ALDH3A2 or ALDH3B2 or ALDH1A2 or ALDH3B1 or ALDH1A1 or ALDH1A2 or ALDH9A1 or ALDH1A3 or ALDH1B1
   Evidence: PMID 12616643
   Note: Only acetaldehyde considered for now. See also 1.2.1.4. Wide specificity, including oxidation of D-glucuronolactone to D-glucarate. Formerly EC 1.1.1.70; r0176

5. Alcohol Dehydrogenase (Ethanol, NADP), Forward Reaction, EC 1.1.1.2
   Nicotinamide Adenine Dinucleotide Phosphate + Ethanol → Proton + Nicotinamide Adenine Dinucleotide Phosphate - Reduced + Acetaldehyde  (cytosol)
   Genes: AKR1A1 or AKR1A1
   Evidence: PMID 11003211, 14576493, 19382904, 19382905

6. Aldehyde Dehydrogenase (Acetylaldehyde, NAD), Mitochondrial, EC 1.2.1.3
   Water + Nicotinamide Adenine Dinucleotide + Acetaldehyde → 2 Proton + Nicotinamide Adenine Dinucleotide - Reduced + Acetate  (mitochondrion)
   Genes: ALDH1B1 or ALDH2
   Evidence: PMID 18983992, 18983993, 19382904, 19382905

7. Acetyl Coenzyme A Synthetase, EC 6.2.1.1
   Coenzyme A + Adenosine Triphosphate + Acetate → Acetyl Coenzyme A + Adenosine Monophosphate + Diphosphate  (mitochondrion)
   Genes: ACSS1
   Evidence: PMID 11150295, 4326157

8. Catalase A, Peroxisomal (Ethanol), EC 1.11.1.6
   Hydrogen Peroxide + Ethanol → Acetaldehyde + 2 Water  (peroxisome)
   Genes: CAT
   Evidence: PMID 19382904, 19382905, 8769411

9. Ethanol Monooxygenase
   Oxygen + Proton + Nicotinamide Adenine Dinucleotide Phosphate - Reduced + Ethanol → 2 Water + Nicotinamide Adenine Dinucleotide Phosphate + Acetaldehyde  (cytosol)
   Genes: CYP2E1
   Evidence: PMID 10620320, 17084996, 17084997
   Note: NCD. 10620320 - expression, fluorescence; 17084997 - biochemical

10. Glycerol-3-Phosphate Dehydrogenase (FAD), Mitochondrial, EC 1.1.99.5
   Flavin Adenine Dinucleotide Oxidized [mitochondrion] + Glycerol 3-Phosphate [cytosol] → Flavin Adenine Dinucleotide Reduced [mitochondrion] + Dihydroxyacetone Phosphate [cytosol]
   Genes: GPD2
   Evidence: PMID 11385633, 8549872
   Note: replaces old version which contains redundant metabolite (gly3p) NCD split compartmentation NJ

11. Fructose-Bisphosphate Aldolase, EC 4.1.2.13
   D-Fructose 1,6-Bisphosphate ⇌ Dihydroxyacetone Phosphate + Glyceraldehyde 3-Phosphate  (cytosol)
   Genes: ALDOA or ALDOA or ALDOA or ALDOC or ALDOB
   Evidence: PMID 12626877, 6765112
   Note: 6765112 - fluorescence of presence in human brain

12. Triose-Phosphate Isomerase, EC 5.3.1.1
   Dihydroxyacetone Phosphate ⇌ Glyceraldehyde 3-Phosphate  (cytosol)
   Genes: TPI1 or TPI1P2
   Evidence: PMID 18456264, 18840520, 2579079, 999837
   Note: SMP. 18840520 - expression data; 18456264 - protein purification; 2579079 - genetic, homology; 999837 - biochemical

13. Glyceraldehyde-3-Phosphate Dehydrogenase, EC 1.2.1.12
   Orthophosphate + Nicotinamide Adenine Dinucleotide + Glyceraldehyde 3-Phosphate ⇌ Proton + Nicotinamide Adenine Dinucleotide - Reduced + 3-Phospho-D-Glyceroyl Phosphate  (cytosol)
   Genes: GAPDH or GAPDHS
   Evidence: PMID 10714828
   Note: SMP. Same reaction as GAPDH, but localied to spermatids.  NOTE:  I think "glyceroyl" in this and many other reactions should be "glycerol".  There are "glyceroyl" compounds, but I don't think that is what is intended here.

14. Diphosphoglyceromutase, EC 5.4.2.1
   3-Phospho-D-Glyceroyl Phosphate ⇌ Proton + 2,3-Bisphosphonato-D-Glycerate  (cytosol)
   Genes: BPGM or PGAM1 or PGAM2 or PGAM2 or BPGM
   Evidence: PMID 15949708, 17052986

15. Diphosphoglycerate Phosphatase, EC 5.4.2.4
   Water + 2,3-Bisphosphonato-D-Glycerate → Orthophosphate + 3-Phospho-D-Glycerate  (cytosol)
   Genes: BPGM or PGAM1 or PGAM2 or PGAM2 or BPGM
   Evidence: PMID 15949708, 17052986
   Note: added EC num; also EC 5.4.2.4 -- NCD

16. Phosphoglycerate Kinase, EC 2.7.2.3
   Adenosine Triphosphate + 3-Phospho-D-Glycerate ⇌ Adenosine Diphosphate + 3-Phospho-D-Glyceroyl Phosphate  (cytosol)
   Genes: PGK1 or MIA3 or PGK2

17. Acylphosphatase, EC 3.6.1.7
   Water + 3-Phospho-D-Glyceroyl Phosphate → Proton + Orthophosphate + 3-Phospho-D-Glycerate  (cytosol)
   Genes: RWDD2A or ACYP2 or ACYP1 or ACYP1
   Evidence: PMID 3039264, 7796909
   Note: Reaction from KEGG: an acylphosphate + H2O -> a carboxylate + phosphate

18. Phosphoglycerate Mutase, EC 5.4.2.1
   2-Phospho-D-Glycerate ⇌ 3-Phospho-D-Glycerate  (cytosol)
   Genes: BPGM or PGAM1 or PGAM2 or PGAM2 or BPGM
   Evidence: PMID 254224, 28245076, 28245077

19. Pyruvate Dehydrogenase, EC 1.2.1, 1.2.1.51, 1.2.4.1
   Nicotinamide Adenine Dinucleotide + Coenzyme A + Pyruvate → Nicotinamide Adenine Dinucleotide - Reduced + Carbon Dioxide + Acetyl Coenzyme A  (mitochondrion)
   Genes: (DLD and PDHX) and (PDHA2 and PDHB) and (DLAT) or (DLD and PDHX) and (PDHA1 and PDHB) and (DLAT)
   Evidence: PMID 12372595, 16436377
   Note: 12372595 - expression; 16436377 - biochemical, tissue-specific

20. Phosphoenolpyruvate Carboxykinase (GTP), EC 4.1.1.32
   Guanosine-5'-Triphosphate + Oxaloacetate → Carbon Dioxide + Guanosine-5'-Diphosphate + Phosphoenolpyruvate  (mitochondrion)
   Genes: PCK2 or PCK1
   Evidence: PMID 8645161

21. (S)-Lactate:NAD+ Oxidoreductase, EC 1.1.1.27
   Nicotinamide Adenine Dinucleotide + (S)-Lactate ⇌ Proton + Nicotinamide Adenine Dinucleotide - Reduced + Pyruvate  (peroxisome)
   Genes: LDHB or LDHA or LDHC
   Evidence: PMID 12042361, 17045662, 7449128, 9927705

22. Sn-Glycerol-3-Phosphate:NAD+ 2-Oxidoreductase, EC 1.1.1.8
   Nicotinamide Adenine Dinucleotide + Glycerol 3-Phosphate ⇌ Proton + Nicotinamide Adenine Dinucleotide - Reduced + Dihydroxyacetone Phosphate  (peroxisome)
   Genes: GPD1
   Evidence: PMID 17045662, 7772607

23. Hexokinase, EC 2.7.1.1
   Iinosine-5'-Triphosphate + D-Glucose → Proton + Inosine-5'-Diphosphate + D-Glucose 6-Phosphate  (cytosol)
   Genes: GCK or HK1 or HK2 or HK3
   Evidence: PMID 16906315, 7061426, 7150652, 8717435

24. Glucose-6-Phosphate Isomerase, EC 5.3.1.9
   D-Glucose 6-Phosphate ⇌ D-Fructose 6-Phosphate  (cytosol)
   Genes: GPI
   Evidence: PMID 19064002, 2241164, 8530082

25. Phosphofructokinase, EC 2.7.1.11
   Adenosine Triphosphate + D-Fructose 6-Phosphate → Proton + Adenosine Diphosphate + D-Fructose 1,6-Bisphosphate  (cytosol)
   Genes: PFKP or PFKL or (PFKP and PFKL) or (PFKP and PFKM) or PFKM or (PFKP and PFKL) or PFKL or (PFKL and PFKM) or (PFKM and PFKL)

26. Fructose-Bisphosphatase, EC 3.1.3.11
   Water + D-Fructose 1,6-Bisphosphate → Orthophosphate + D-Fructose 6-Phosphate  (cytosol)
   Genes: FBP1 or FBP2
   Evidence: PMID 9678974

27. Beta-D-Glucose 6-Phosphate Ketol-Isomerase, EC 5.3.1.9
   Beta-D-Glucose-6-Phosphate ⇌ D-Fructose 6-Phosphate  (cytosol)
   Genes: GPI

28. Phosphoglucomutase, EC 5.4.2.2
   D-Glucose 1-Phosphate ⇌ D-Glucose 6-Phosphate  (cytosol)
   Genes: PGM1 or PGM2
   Evidence: PMID 4829444

29. Alpha-D-Glucose 6-Phosphate Ketol-Isomerase, EC 5.3.1.9
   Beta-D-Glucose-6-Phosphate ⇌ D-Glucose 6-Phosphate  (cytosol)
   Genes: GPI

30. Enolase, EC 4.2.1.11
   2-Phospho-D-Glycerate ⇌ Water + Phosphoenolpyruvate  (cytosol)
   Genes: ENO1 or ENO3 or ENO3 or ENO2
   Evidence: PMID 5939, 6626557

31. GTP:Pyruvate O2-Phosphotransferase, EC 2.7.1.40
   Proton + Phosphoenolpyruvate + Guanosine-5'-Diphosphate → Pyruvate + Guanosine-5'-Triphosphate  (cytosol)
   Genes: PKLR
   Evidence: PMID 1009117, 7154942

32. Phosphoenolpyruvate Carboxykinase (GTP), EC 4.1.1.32
   Oxaloacetate + Guanosine-5'-Triphosphate → Carbon Dioxide + Phosphoenolpyruvate + Guanosine-5'-Diphosphate  (cytosol)
   Genes: PCK1
   Evidence: PMID 17211624, 17888579, 17888580, 8325643
   Note: 17888579 - kinetic characterization of human cytosolic form; 8325643 - homology to rat; 17211624 - immunohistochemistry for expression

33. CTP:Pyruvate O2-Phosphotransferase, EC 2.7.1.40
   Proton + Phosphoenolpyruvate + Cytidine-5'-DIphosphate → Pyruvate + Cytidine-5'-Triphosphate  (cytosol)
   Genes: PKLR
   Evidence: PMID 1009117, 7154942

34. L-Lactate Dehydrogenase, EC 1.1.1.27
   Nicotinamide Adenine Dinucleotide + (S)-Lactate ⇌ Proton + Pyruvate + Nicotinamide Adenine Dinucleotide - Reduced  (cytosol)
   Genes: (LDHB and LDHA) or LDHAL6A or LDHC or LDHA or LDHC or UEVLD or LDHB or LDHAL6B
   Evidence: PMID 11377399, 15240094, 2440048
   Note: Also see LDL_D

35. UTP:Pyruvate O2-Phosphotransferase, EC 2.7.1.40
   Proton + Uridine Diphosphate + Phosphoenolpyruvate → Pyruvate + Uridine-5'-TrIphosphate  (cytosol)
   Genes: PKLR
   Evidence: PMID 1009117, 7154942

36. DATP:Pyruvate O2-Phosphotransferase, EC 2.7.1.40
   Proton + Phosphoenolpyruvate + Deoxyadenosine Diphosphate → Pyruvate + Deoxyadenosine Triphosphate  (cytosol)
   Genes: PKLR
   Evidence: PMID 1009117, 7154942

37. Hexokinase, EC 2.7.1.1
   Deoxyadenosine Triphosphate + D-Glucose → Proton + Deoxyadenosine Diphosphate + D-Glucose 6-Phosphate  (cytosol)
   Genes: GCK or HK1 or HK2 or HK3
   Evidence: PMID 16906315, 7061426, 7150652, 8717435

38. DATP:Pyruvate O2-Phosphotransferase, EC 2.7.1.40
   Proton + Phosphoenolpyruvate + Deoxyguanosine-5'-Diphosphate → Pyruvate + Deoxyguanosine-5'-Triphosphate  (cytosol)
   Genes: PKLR
   Evidence: PMID 1009117, 7154942

39. Pyruvate Kinase, EC 2.7.1.40
   Proton + Adenosine Diphosphate + Phosphoenolpyruvate → Adenosine Triphosphate + Pyruvate  (cytosol)
   Genes: PKM or PKLR or PKM or PKLR or PKM

40. Hexokinase (D-Glucose:ATP), EC 2.7.1.1, 2.7.1.2
   Adenosine Triphosphate + D-Glucose → Proton + Adenosine Diphosphate + D-Glucose 6-Phosphate  (cytosol)
   Genes: HK1 or HKDC1 or GCK or HK1 or HK2 or GCK or HK1 or GCK or HK1 or HK3 or HK1

41. Carbamoyl Phosphate Phosphotransferase, Endoplasmic Reticulum, EC 1.11.1.6
   Proton + D-Glucose + Carbamoyl Phosphate → Carbon Dioxide + Ammonium + D-Glucose 6-Phosphate  (endoplasmic reticulum)
   Genes: G6PC1 or G6PC2 or G6PC3
   Evidence: PMID 11946414, 8384451
   Note: See PMID: 11946414 NCD

42. Glucose-6-Phosphate Phosphatase, Edoplasmic Reticular, EC 3.1.3.9
   Water + D-Glucose 6-Phosphate → D-Glucose + Orthophosphate  (endoplasmic reticulum)
   Genes: G6PC2 or G6PC1 or G6PC3
   Evidence: PMID 10078553, 11297555, 12370122, 12965222, 13129915, 15044018, 8211187, 8407995, 9497333

Subsystem: Glycolysis/gluconeogenesis